Retrosynthetic Pathway for an Amino Acid Incorporated Cycloalkyne for Nicholas Cyclization
Synthesis of Endocyclic Cycloalkyne Amino Acids. Jeffrey H. Rothman. ACS Omega. 2022 Mar 15;7(10):9053-9060. PMC8928491, SF1
